Btc
Organism: Mus musculus
Protein name: Probetacellulin

Receptors in cell-cell communication lists:
- Egfr (Epidermal growth factor receptor): listed by Baccin 2020, Cain 2020, CellChatDB v2, CellTalkDB, ConnectomeDB2025, Ding 2016, NicheNet v1, OmniPath ligrecextra, Skelly 2018, Yuzwa 2016; EGF signalling; secreted signaling; KEGG: mmu04012; stimulation; GrowthFactor; both ligand; curators' verdict: not expressed; PMID 27635238, 21897861, 8144591, 9528863, 23382875, 10209155, 24440602, 14967450, 15163624, 23331499
- Erbb4 (Receptor tyrosine-protein kinase erbB-4): listed by Baccin 2020, Cain 2020, CellChatDB v2, CellTalkDB, ConnectomeDB2025, NicheNet v1, OmniPath ligrecextra, Skelly 2018, Yuzwa 2016; EGF signalling; secreted signaling; KEGG: mmu04012; inferred from the human pair; stimulation; GrowthFactor; secreted ligand; curators' verdict: not expressed; PMID 24440602, 11254912, 10214951, 8570211, 10209155, 22232668, 23331499, 16829981
- Erbb2 (Receptor tyrosine-protein kinase erbB-2): listed by Baccin 2020, Cain 2020, CellTalkDB, ConnectomeDB2025, NicheNet v1, OmniPath ligrecextra, Skelly 2018, Yuzwa 2016; predicted; GrowthFactor; secreted ligand; curators' verdict: not expressed; PMID 24440602, 21897861, 25086039, 15163624, 9662041
- Erbb3 (Receptor tyrosine-protein kinase erbB-3): listed by Baccin 2020, Cain 2020, ConnectomeDB2025, Ding 2016, LIANA mouse consensus, NicheNet v1, OmniPath ligrecextra, Skelly 2018; inferred from the human pair; GrowthFactor; both ligand; curators' verdict: not expressed; PMID 9312020, 30249613
- Egfr+Erbb2: listed by CellChatDB v2, LIANA mouse consensus; EGF signalling; secreted signaling; KEGG: mmu04012
- Erbb2+Erbb4: listed by CellChatDB v2, LIANA mouse consensus; EGF signalling; secreted signaling; KEGG: mmu04012